MNXR201589: reaction in the MetaNetX namespace

Reaction: substance P(1-6) + L-Phe-L-Phe-Gly-L-Leu-L-Met-NH2 = substance P + H2O
Mass and charge balanced.
Compounds:
- substance P(1-6) (MNXM1377184; chebi:190696), C32H58N12O9, charge 2, SMILES NC(=[NH2+])NCCC[C@H]([NH3+])C(=O)N1CCC[C@H]1C(=O)N[C@@H](CCCC[NH3+])C(=O)N1CCC[C@H]1C(=O)N[C@@H](CCC(N)=O)C(=O)N[C@@H](CCC(N)=O)C(=O)[O-]
- L-Phe-L-Phe-Gly-L-Leu-L-Met-NH2 (MNXM1377185; chebi:190697), C31H45N6O5S, charge 1, SMILES CSCC[C@H](NC(=O)[C@H](CC(C)C)NC(=O)CNC(=O)[C@H](CC1=CC=CC=C1)NC(=O)[C@@H]([NH3+])CC1=CC=CC=C1)C(N)=O
- substance P (MNXM740666; chebi:190692), C63H101N18O13S, charge 3, SMILES CSCC[C@H](NC(=O)[C@H](CC(C)C)NC(=O)CNC(=O)[C@H](CC1=CC=CC=C1)NC(=O)[C@H](CC1=CC=CC=C1)NC(=O)[C@H](CCC(N)=O)NC(=O)[C@H](CCC(N)=O)NC(=O)[C@@H]1CCCN1C(=O)[C@H](CCCC[NH3+])NC(=O)[C@@H]1CCCN1C(=O)[C@@H]([NH3+])CCCNC(N)=[NH2+])C(N)=O
- H2O (WATER; mnx:WATER), H2O, charge 0, SMILES [H]O[H]

The same reaction in each source database:
- Rhea 71471: substance P + H2O = L-Phe-L-Phe-Gly-L-Leu-L-Met-NH2 + substance P(1-6)
